# methane monooxygenase component A gamma chain
KEGG ortholog K16159
Symbol: mmoZ
EC: 1.14.13.25

Reactions catalysed:
  Methane + Oxygen + NADH + H+ <=> Methanol + NAD+ + H2O (R01142)

Pathways:
  Methane metabolism (map00680)
  Metabolic pathways (map01100)
  Microbial metabolism in diverse environments (map01120)
  Carbon metabolism (map01200)
  Degradation of aromatic compounds (map01220)

Modules:
  Methane oxidation, methanotroph, methane => formaldehyde (M00174)

Functional classification:
  Enzymes > 1. Oxidoreductases > 1.14  Acting on paired donors, with incorporation or reduction of molecular oxygen > 1.14.13  With NADH or NADPH as one donor, and incorporation of one atom of oxygen into the other donor > 1.14.13.25  methane monooxygenase (soluble)

Cross-references:
  RN: R01142
  GO: 0015049

References:
  Stainthorpe AC et al. The methane monooxygenase gene cluster of Methylococcus capsulatus (Bath). Gene 91:27-34 (1990) PMID:2205538
  Murrell JC et al. Molecular biology and regulation of methane monooxygenase. Arch Microbiol 173:325-32 (2000) doi:10.1007/s002030000158
